Pathway figure: Thiamine and purine biosynthesis in S
Paper: Analysis of ThiC Variants in the Context of the Metabolic Network of Salmonella enterica. Lauren D. Palmer, et al. J Bacteriol. 2012 Nov;194(22):6088-6095. PMC3486400, F1

Caption: Thiamine and purine biosynthesis in S. enterica. A schematic of thiamine synthesis is illustrated, with the gene products involved in purine biosynthesis shown near the relevant position in the pathway. The inset displays the fate of individual atoms in the synthesis of HMP-P from AIR on the basis of labeling studies (, –, ). Metabolic processes that impact ThiC activity in vivo are depicted. Stains lacking PurR are derepressed for all purine genes (not depicted). Abbreviations: AIR, 5-aminoimidazole ribotide; THZ-P, 4-methyl-5-(2-hydroxyethyl)-thiazole HMP-P, 4-amino-5-hydroxymethyl-2-methylpyrimidine phosphate; TPP, thiamine pyrophosphate.
